Wall teichoic acid
KEGG compound C21811
Also called: [(4-D-Ala)-(2-GlcNAc)-Rib-ol-P]n-[Gro-P]m-beta-ManNAc-(1->4)-alpha-GlcNAc-P-peptidoglycan

## Properties
* Formula: (C36H59N4O26P(C2H5O5P)m(C16H29N2O13P)n)l

## Reactions
* Wall teichoic acid + n H2O <=> Wall teichoic acid + n D-Alanine (R11965, EC 3.1.1.103)

## Comment
* Representative chemical structure of wall teichoic acid from Staphylococcus aureus (m=1-3 and n=20-40).
